RHEA:87531: 3-methylphenol + NADH + O2 + H(+) = 4-methylcatechol + NAD(+) + H2O

Left side:
- 3-methylphenol [m-cresol]: CHEBI:17231; formula C7H8O, charge 0; SMILES Cc1cccc(O)c1
- NADH [NADH(2−)]: CHEBI:57945; formula C21H27N7O14P2, charge -2; SMILES NC(=O)C1=CN([C@@H]2O[C@H](COP(=O)([O-])OP(=O)([O-])OC[C@H]3O[C@@H](n4cnc5c(N)ncnc54)[C@H](O)[C@@H]3O)[C@@H](O)[C@H]2O)C=CC1
- O2 [dioxygen]: CHEBI:15379; formula O2, charge 0; SMILES O=O
- H(+) [hydron]: CHEBI:15378; formula H, charge 1; SMILES [H+]
Right side:
- 4-methylcatechol: CHEBI:17254; formula C7H8O2, charge 0; SMILES Cc1ccc(O)c(O)c1
- NAD(+) [NAD(1−)]: CHEBI:57540; formula C21H26N7O14P2, charge -1; SMILES NC(=O)c1ccc[n+]([C@@H]2O[C@H](COP(=O)([O-])OP(=O)([O-])OC[C@H]3O[C@@H](n4cnc5c(N)ncnc54)[C@H](O)[C@@H]3O)[C@@H](O)[C@H]2O)c1
- H2O [water]: CHEBI:15377; formula H2O, charge 0; SMILES O
Status: approved, chemically balanced.

Literature: PMID:15126473
